Regulon: ytrA regulon
Species: Bacillus subtilis subsp. subtilis str. 168
Database: Abasy Atlas
Regulator gene: BSU30460, transcriptional regulator (GntR family, cell wall antibiotics)

Repressed targets (10):
- BSU_CDS_3119273: weak evidence
- ytrA (BSU30460), GntR family transcriptional regulator: weak evidence
- ytrC (BSU30440), ABC transporter permease: weak evidence
- ytrB (BSU30450), ABC transporter ATP-binding protein: weak evidence
- ytrE (BSU30420), ABC transporter ATP-binding protein: weak evidence
- ytrD (BSU30430), ABC transporter permease: weak evidence
- ytrF (BSU30410), ABC transporter permease: weak evidence
- ywoD (BSU36480), MFS transporter: weak evidence
- ywoC (BSU36490), isochorismatase: weak evidence
- ywoB (BSU36500), hypothetical protein: weak evidence
